Organism: Homo sapiens
Source: UniProt tissue, tissue

Members (269):
- ABR, ABRAXAS2, ACAD10, ACOT2, ACOT4, ACOX1, ACP6, ADK, AGK, AGL, AGRN, AIFM1, ANGPTL4, ANKHD1, ARHGEF25, ARSK, ATP7A, ATPAF1, B4GALT2, B4GALT3, BCL2L2, BET1, BHLHE40, BIN1, BTN2A1, BTN2A2, BTN3A1, C4orf54, CA3, CACNA1A, CACNA1S, CAPN3, CARD10, CAV3, CDK13, CEP43, CHP1, CLEC7A, CLK4, CNBP, COL13A1, COL4A3, COL8A1, COL8A2, COX15, COX6A2, CRTC2, CRTC3, CRYM, CTH
- DCTN3, DDX42, DGUOK, DLL1, DMD, DPP8, DPP9, DSG4, DTNA, DUSP13A, EBAG9, ECD, ECHS1, EDA, EED, EIF2S3, EIF6, ELAVL1, ELMOD2, ENTREP1, ERBIN, ESCO1, FCGRT, FDX2, FEZ2, FGFR3, FLT4, FNIP1, FNIP2, FOCAD, FRG1, FTMT, FUT10, GALNT6, GAN, GATB, GCKR, GFER, GIMAP8, GOLM1, GPR84, GPT2, GSTM2, GTF2I, HBS1L, HCN1, HDAC9, HIBCH, HIPK2, HLCS
- HSCB, HSPA12A, HSPA12B, HTR3C, IARS1, IGF1R, IGF2, IGSF1, IL17RC, IL22RA2, INSR, ITGA10, KHK, KLK6, KMT2B, KRIT1, L2HGDH, LAMA5, LDLRAP1, LINC00313, LIPG, LLGL1, MAN1C1, MANBA, MANEA, MAP1S, MAPRE3, MARCHF5, MARK4, MBTPS2, MCF2, MEFV, MEGF10, MFF, MPV17, MRM2, MRTFA, MTMR4, MYRIP, NAMPT, NDUFAF6, NEK7, NF1, NFATC1, NFATC2, NFIL3, NHLRC2, NIPSNAP3A, NLRX1, NPC1L1
- NYX, PAK1IP1, PALM2AKAP2, PANK4, PDLIM5, PEA15, PGAM1, PGAM2, PHKA1, PITRM1, PLA1A, PLD6, PLEC, PLOD2, PLS3, PLVAP, PNPLA4, PNRC2, POMGNT2, PPP2R3A, PRAC2, PSMG2, PTEN, PTPRT, PUM1, PUM2, RAB27A, RAD1, RAI14, RANBP9, RBFOX1, RBMS3, RIC3, RNASE9, RNGTT, RPAIN, RPGR, RTN4IP1, RXFP2, SAR1B, SCMH1, SCO1, SF1, SFRP5, SGMS1, SGMS2, SLAMF9, SLC12A7, SLC17A5, SLC1A1
- SLC1A4, SLC1A7, SLC27A1, SLC30A6, SLC36A2, SLC40A1, SLC45A1, SLC46A1, SLC4A5, SLC4A7, SMARCC1, SMARCD1, SMIM11, SOX11, SP100, SP140, ST20, STH, STT3A, STT3B, SUN2, SVIL, TBKBP1, TBL1XR1, TBX6, TET3, TFDP1, TFR2, THAP5, TK2, TLE1, TLE2, TLE4, TLE5, TMEM183BP, TMX3, TNIP3, TOPORS, TOR1AIP1, TP53, TRAPPC9, TRIM55, TRIM63, TRIP11, TTLL3, TTYH1, TUSC1, UAP1, UNC45B, UPF3A
- UPF3B, UQCRC1, USP25, UTRN, VCL, WDR25, WWP2, XPNPEP1, ZBED4, ZC4H2, ZMYM3, ZNF22, ZNF540, ZNF687, ZNF71, ZSCAN31, ZXDA, ZXDB, ZXDC

Category: Muscle